MNXR174326: neopullulanase

Reaction: (2R,3S,4S,5R,6S)-2-(Hydroxymethyl)-6-[[(2R,3S,4S,5R,6R)-3,4,5-trihydroxy-6-[(2R,3S,4R,5R)-4,5,6-trihydroxy-2-(hydroxymethyl)oxan-3-yl]oxyoxan-2-yl]methoxy]oxane-3,4,5-triol (MNXM739373) = pullulan (MNXM741325) + H2O (WATER)
Not balanced or not checked.
Compounds:
- (2R,3S,4S,5R,6S)-2-(Hydroxymethyl)-6-[[(2R,3S,4S,5R,6R)-3,4,5-trihydroxy-6-[(2R,3S,4R,5R)-4,5,6-trihydroxy-2-(hydroxymethyl)oxan-3-yl]oxyoxan-2-yl]methoxy]oxane-3,4,5-triol (MNXM739373; chebi:154716), C18H32O16, charge 0, SMILES OC[C@H]1O[C@H](OC[C@H]2O[C@H](O[C@H]3[C@H](O)[C@@H](O)C(O)O[C@@H]3CO)[C@H](O)[C@@H](O)[C@@H]2O)[C@H](O)[C@@H](O)[C@@H]1O
- pullulan (MNXM741325; metacycM:Pullulans), C54H91O46*, charge 0, SMILES [*]O[C@H]1O[C@H](CO)[C@@H](O[C@H]2O[C@H](CO)[C@@H](O[C@H]3O[C@H](CO[C@H]4O[C@H](CO)[C@@H](O[C@H]5O[C@H](CO)[C@@H](O[C@H]6O[C@H](CO[C@H]7O[C@H](CO)[C@@H](O[C@H]8O[C@H](CO)[C@@H](O[C@H]9O[C@H](CO)[C@@H](O)[C@H](O)[C@H]9O)[C@H](O)[C@H]8O)[C@H](O)[C@H]7O)[C@@H](O)[C@H](O)[C@H]6O)[C@H](O)[C@H]5O)[C@H](O)[C@H]4O)[C@@H](O)[C@H](O)[C@H]3O)[C@H](O)[C@H]2O)[C@H](O)[C@H]1O
- H2O (WATER; mnx:WATER), H2O, charge 0, SMILES [H]O[H]
EC numbers: 3.2.1.135 (neopullulanase)

The same reaction in each source database:
- ModelSEED rxn17914 (neopullulanase; 3.2.1.135-RXN.c; pullulan 4-D-glucanohydrolase (panose-forming); pullulanase II): H2O + Pullulans = Panose
